miharamycin B, miharamycin A biosynthetic gene cluster from Streptomyces miharaensis (MIBiG BGC0002479)

Organism: Streptomyces miharaensis (NCBI taxon 285483)
Biosynthetic class: PKS; NRPS, Type I; saccharide
Locus: MN850873.1, positions 1-43827. Evidence linking the locus to the compound: Heterologous expression
Annotation: completeness unknown, quality questionable.

Compounds
- miharamycin B: SMILES NC(N)=NCCCC(N)C(=O)NC(C(=O)O)C1OC(N2C=NC3=CN=C(N)N=C32)C2OCC(O)C2(O)C1O; database ids npatlas:NPA032770
- miharamycin A: SMILES N=C(N)N(O)CCCC(N)C(=O)NC(C(=O)O)[C@H]1O[C@@H](N2C=NC3=CN=C(N)N=C32)[C@@H]2OC[C@H](O)[C@]2(O)[C@@H]1O; database ids npatlas:NPA015271, pubchem:101015779, chemspider:74130293

Genes, in cluster order
- mihR1 (QHD26299.1; 232 aa, + strand): TetR/AcrR family transcriptional regulator. predicted role: regulatory
- mihL (QHD26301.1; 229 aa, - strand): YqcI/YcgG family protein
- mihM (QHD26300.1; 669 aa, - strand): phenylalanyl-tRNA synthetase beta chain
- mihN (QHD26302.1; 281 aa, - strand): phenylalanyl-tRNA synthetase alpha chain
- mihO (QHD26303.1; 243 aa, - strand): SAM-dependent methyltransferase. predicted role: biosynthetic, additional
- mihA (QHD26304.1; 412 aa, - strand): ATP-grasp domain-containing protein. predicted role: biosynthetic, additional; domains Dala_Dala_lig_C, ATP-grasp_3
- mihP (QHD26305.1; 186 aa, - strand): 4'-phosphopantetheinyl transferase. predicted role: biosynthetic, additional
- mihR3 (QHD26306.1; 424 aa, - strand): MFS superfamily transporter. predicted role: transport
- mihD (QHD26307.1; 197 aa, - strand): TIGR00730 family Rossman fold protein
- mihE (QHD26308.1; 244 aa, - strand): SDR family oxidoreductase. predicted role: biosynthetic, additional; domain order PKS_KR
- mihF (QHD26309.1; 207 aa, - strand): SAM-dependent methyltransferase. predicted role: biosynthetic, additional
- mihB1 (QHD26310.1; 378 aa, - strand): FkbH-like protein. predicted role: biosynthetic, additional; domain order FkbH
- mihB2 (QHD26311.1; 394 aa, - strand): acyl-CoA dehydrogenase. predicted role: biosynthetic, additional; domains Acyl-CoA_dh_N, Acyl-CoA_dh_M, Acyl-CoA_dh_1
- mihB3 (QHD26312.1; 97 aa, - strand): acyl carrier protein. predicted role: biosynthetic, additional; domain order PP-binding
- mihB4 (QHD26314.1; 281 aa, - strand): 3-hydroxybutyryl-CoA dehydrogenase. predicted role: biosynthetic, additional
- mihB5 (QHD26313.1; 1028 aa, - strand): polyketide synthase. predicted role: biosynthetic; domain order PKS_KS(Hybrid-KS) - PKS_AT - PCP
- mihB6 (QHD26315.1; 812 aa, - strand): non-ribosomal peptide synthetase. predicted role: biosynthetic; domain order AMP-binding - PCP
- mihG (QHD26316.1; 495 aa, - strand): FAD-dependent oxidoreductase
- mihH (QHD26317.1; 346 aa, - strand): hypothetical protein
- mihI (QHD26318.1; 418 aa, - strand): hypothetical protein
- mihC1 (QHD26319.1; 315 aa, - strand): transketolase. predicted role: biosynthetic, additional
- mihC2 (QHD26320.1; 278 aa, - strand): transketolase. predicted role: biosynthetic, additional; domains DXP_synthase_N, TPP_enzyme_C
- mihK (QHD26321.1; 364 aa, + strand): gfo/Idh/MocA family oxidoreductase. predicted role: biosynthetic, additional
- mihQ (QHD26322.1; 274 aa, + strand): Subunit A of Class III Extradiol ring-cleavage dioxygenase
- mihS (QHD26323.1; 98 aa, + strand): Subunit B of Class III Extradiol ring-cleavage dioxygenase
- mihJ (QHD26324.1; 301 aa, - strand): ranched-chain amino acid aminotransferase. domain order Aminotran_4
- mihT (QHD26325.1; 435 aa, - strand): alanyl-tRNA synthetase
- mihR2 (QHD26326.1; 447 aa, - strand): XRE family transcriptional regulator. predicted role: other

References: PMID 32167762, doi:10.1021/jacs.0c01778